SynGO synapse annotation of Prrt2
GO-CAM causal activity model. Organism: Mus musculus.
Rationale: shRNA-knockdown of PRRT2 decreases spontaneous and evoked synaptic transmission. Decreased mEPSC frequency and amplitude were observed in autaptic hippocampal neurons expressing PRRT2-shRNA compared to control shRNA (Figure 4A-C). Release probability measured at excitatory and inhibitory synapses was impaired in knockdown neurons (FIgure 4D-E, S5). Co-expression of shRNA-resistant PRRT2 with the targeted shRNA was sufficient to rescue the decrease in EPCS amplitude and increase in PPR (Figure 4 D-E). These data support a role for PRRT2 in regulating presynaptic function. shRNA-knockdown of PRRT2 in autaptic hippocampal neurons impaired evoked (40Hz, 2 sec) synchronous release (Figure 5). PRRT2-knockdown resulted in 4-5-fold reduction in mEPCS amplitude with no change in the number of SVs in RRP (Fig. 5C), implicating PRRT2 in Ca-dependent release. PRRT2-knockdown rendered spontaneous and evoked release insensititve to changes in extracellular calcium concentration (Figure 6B) and occluded the effect of EGTA observed in control neurons (Figure 6C). PRRT2 interacts with the Ca-sensors synaptotagmin (Syt) 1 and Syt2 and SNARE proteins (SNAP-25, VAMP2, Figure 7A-B). Interaction demonstrated using a pull-down assay from mouse synaptosomal lysates using Flag-PRRT2 purified from HEK cells (Fig.7A) and co-immunoprecipitation of PRRT2 with Syt1 and Syt2 in mouse brain extracts (Fig. 7B).. Experimental description: Immunostaining: DIV 15 hippocampal neurons; Low-density and autaptic hippocampal neurons were prepared from C57BL6/J mice as previously described (Baldelli et al., 2007). 5/12/2017 Pim - The species of the overexpressed/shRNA insensitive is not stated in the paper. Authors contacted for species information ([e-mail address], dd. 5/12/2017). Authors answered: "Mouse. I thought it was specified in the Supplementaries Fabio Benfenati" For rescue experiments, we generated PRRT2-Cherry Sh1-res and PRRT2-Cherry Sh4-res constructs carrying silent mutations that render them insensible to knocking-down. SH1 resistant: GGCCACAGACCTGAGCCTGAA SH4 resistant: CATGTGGCCAGTGAATATCGT Generation of PRRT2 shRNAs and sh-resistant PRRT2. Based on the ORF of mouse PRRT2 transcript, 5 shRNAs were designed (Mission shRNA custom cloning, Sigma-Aldrich): Sh1: GGCCACAGACCTCAGTTTAAA Sh2: GAGGTCCTGACAGAAAGTACA Sh3: CTCGGGACTATATCATCCTTG Sh4: CATGTGGCCTGTCAACATTGT Sh5: TGTCCAGGTTGTAGCAGAGAT As a negative control, we used the following scrambled ShRNA sequence, based on the sequence of Sh1: GCCGACACTCGTCAGTTTAAA. An additional control ShRNA, with a fully unrelated sequence that does not target any known human or mouse genes (Luciferase shRNA; Sigma-Aldrich) was occasionally used with similar results. Sequence alignment of human and mouse PRRT2 regions targeted by the five shRNAs (see below, highlighted in yellow) revealed the presence of several mismatches with the human sequence, accounting for the specificity of the shRNAs in knocking down the endogenous mouse PRRT2 expression.
Gene products: Prrt2

Annotated activities:
1. activity of Prrt2 [RNAi, cell-based assay, direct assay, electrophysiology assay, over expression analysis, patch-clamp recording: PMID 27052163]
   part of: regulation of calcium-dependent activation of synaptic vesicle fusion (occurs in glutamatergic synapse (part of hippocampal formation)) [PMID 27052163]